Pathway: spermidine biosynthesis
Organism: Chromobacterium violaceum (strain ATCC 12472 / DSM 30191 / JCM 1249 / CCUG 213 / NBRC 12614 / NCIMB 9131 / NCTC 9757 / MK)

Class: Amine and polyamine biosynthesis

Sub-pathway: spermidine from putrescine
Step 1 of 1: Polyamine aminopropyltransferase, gene speE (CV_4130), UniProt Q7NQK7, EC 2.5.1.16
  S-adenosyl 3-(methylsulfanyl)propylamine + putrescine = S-methyl-5'-thioadenosine + spermidine + H(+) [RHEA:12721]
  Location: Cytoplasm
  Evidence for the pathway: by sequence model
